Pathway figure: Nicotinic acid metabolism
Paper: Sirtuin and metabolic kidney disease. Shu Wakino, et al. Kidney Int. 2015 Oct;88(4):691-698. PMC4593995, Figure 2

Caption: Nicotinic acid metabolism. NAD+, an essential factor in cellular respiration and metabolism, is produced through metabolism of nicotinic acid. NAD+ is synthesized via a de novo pathway from essential amino acid. NAD+ is also recycled through a salvage pathway where iNAMPT acts as a rate-limiting enzyme. In case NAD+ salvage was insufficient, Sirt1 activity decreased, further downregulating iNAMPT activity and salvage pathway. NAD, nicotine amide dinucleotide; Npt, nicotinic acid phosphoribosyltransferase; NaMN, nicotinic acid mononucleotide; Nmnat, nicotinamide mononucleotide adenylyltransferase; NMN, nicotinamide mononucleotide; iNAMPT, intracellular nicotinamide phosphoribosyltransferase; NMNAM, n-methylnicotinamide; Nnmt, nicotinamide n-methyltransferase.
